# PRKD2, protein kinase D2 (Homo sapiens)

Lipid-related gene in the LIPID MAPS Proteome Database (LMP001778). Gene ID 25865. UniProt Q9BZL6, Q8NCK8.

Synonyms: PKD2; nPKC-D2
Map Location: 19q13.3
Summary: The protein encoded by this gene belongs to the protein kinase D (PKD) family of serine/threonine protein kinases. This kinase can be activated by phorbol esters as well as by gastrin via the cholecystokinin B receptor (CCKBR) in gastric cancer cells. It can bind to diacylglycerol (DAG) in the trans-Golgi network (TGN) and may regulate basolateral membrane protein exit from TGN. Alternative splicing results in multiple transcript variants encoding different isoforms. [provided by RefSeq, Jul 2008]
Catalytic Activity: ATP + a protein = ADP + a phosphoprotein.
Similarity: Contains 1 PH domain.
Similarity: Contains PH domain.
Similarity: Contains protein kinase domain.
KEGG pathways: Rap1 signaling pathway
GO function: ATP binding (IEA); metal ion binding (IEA); protein kinase C activity (IEA)
GO process: intracellular signal transduction (IEA); positive regulation of DNA biosynthetic process (IEA); positive regulation of ERK1 and ERK2 cascade (IEA); positive regulation of interleukin-2 production (IEA); positive regulation of T cell receptor signaling pathway (IEA)
Domains: Diacylglycerol/phorbol-ester binding; Pleckstrin homology domain; Pleckstrin homology-like domain; Protein kinase C-like, phorbol ester/diacylglycerol-binding domain; Protein kinase domain; Protein kinase, ATP binding site; Protein kinase-like domain; Protein_Kinase_C_mu-related; Serine/threonine-protein kinase, active site; Serine/threonine/dual specificity protein kinase, catalytic domain